Zur - Enterobacteriales
Enterobacteriales, RegPrecise 3

Biological process: Zinc homeostasis
Effector: Zinc ion, (Zn2+)
Regulator family: FUR
Regulator type: Transcription factor
Regulation mode: repressor
Genomes: Salmonella typhimurium LT2 (7 genes); Yersinia pestis KIM (6 genes); Erwinia carotovora subsp. atroseptica SCRI1043 (13 genes); Photorhabdus luminescens subsp. laumondii TTO1 (5 genes); Klebsiella pneumoniae subsp. pneumoniae MGH 78578 (9 genes); Citrobacter koseri ATCC BAA-895 (26 genes); Serratia proteamaculans 568 (20 genes); Enterobacter sp. 638 (9 genes); Edwardsiella tarda EIB202 (4 genes); Escherichia coli str. K-12 substr. MG1655 (7 genes); Proteus mirabilis HI4320 (9 genes); Erwinia amylovora ATCC 49946 (5 genes)
Most common sites: GAAATGTGATATTATAACATTCT, AGAATGTTATAATATCACATTTC, GATATGTTATAATATAACAATTA, TTATTGTTATGTTATAACATAAT, GCAATGTTATAATATAACAATCA, TTATTGTTACAATATAACAATTA

Regulated gene orthologs, most conserved first:
- znuC (high-affinity zinc ABC transporter, ATP-binding protein): 12 of 12 genomes (STM1892.S, y2250, ECA2485, plu2114, KPN_02373, CKO_01105, Spro_2774, Ent638_2427, ETAE_1442, b1858, PMI1151, EAM_2001)
- znuB (high-affinity zinc ABC transporter, membrane component): 12 of 12 genomes (STM1893, y2251, ECA2486, plu2113, KPN_02374, CKO_01104, Spro_2775, Ent638_2428, ETAE_1441, b1859, PMI1150, EAM_2002)
- znuA (high-affinity zinc ABC transporter, substrate-binding protein): 12 of 12 genomes (STM1891, y2249, ECA2484, plu2115, KPN_02372, CKO_01106, Spro_2773, Ent638_2426, ETAE_1443, b1857, PMI1152, EAM_2000)
- rpmE2 (50S ribosomal protein L31 paralog): 11 of 12 genomes (STM0469, y1048, ECA1168, plu0036, KPN_00435, CKO_02696, Spro_1125, Ent638_0934, b0296, PMI3379, EAM_1015)
- rpmJ2 (50S ribosomal protein L36 paralog): 10 of 12 genomes (STM0470, ECA1167, plu0035, KPN_00436, CKO_02695, Spro_1124, Ent638_0935, ETAE_1964, b4506, EAM_1014)
- zinT (zinc-binding protein): 6 of 12 genomes (STM1263, KPN_04244, CKO_01827, Ent638_1993, b1973, PMI3380)
- znuC2 (putative zinc ABC transporter, ATP-binding protein): 5 of 12 genomes (ECA3756, KPN_03035, CKO_04054, Spro_1121, Ent638_3178)
- znuB2 (putative zinc ABC transporter, membrane protein): 5 of 12 genomes (ECA3757, KPN_03034, CKO_04053, Spro_1122, Ent638_3177)
- znuA2 (putative zinc ABC transporter, substrate-binding protein): 5 of 12 genomes (ECA3758, KPN_03033, CKO_04052, Spro_1123, Ent638_3176)
- ECA3248 (ABC-type uncharacterized transport system, periplasmic component): 4 of 12 genomes (y1329, ECA3248, Spro_3632, PMI1519)
- ECA3247 (ABC-type uncharacterized transport system, permease component): 4 of 12 genomes (y1330, ECA3247, Spro_3631, PMI1518)
- pliG (periplasmic lysozme inhibitor of g-type lysozyme): 2 of 12 genomes (STM2610, b1178)
- ECA4254 (predicted zinc-regulated ABC transporter, ATP-binding protein): 2 of 12 genomes (ECA4254, CKO_00850)
- ECA4255 (predicted zinc-regulated ABC transporter, periplasmic-binding protein): 2 of 12 genomes (ECA4255, CKO_00851)
- ECA4256 (predicted zinc-regulated ABC transporter, permease protein): 2 of 12 genomes (ECA4256, CKO_00852)
- dksA2 (DnaK suppressor protein): 2 of 12 genomes (CKO_00932, Spro_1939)
- yciA (protein of unknown function DUF198): 2 of 12 genomes (CKO_00933, Spro_2628)
- can2 (carbonic anhydrase): 2 of 12 genomes (CKO_00934, Spro_2627)
- omr1 (predicted zinc-related TonB-dependent outer membrane transporter): 2 of 12 genomes (CKO_00835, Spro_1297)
- znuX (predicted zinc-related ABC transporter, periplasmic binding protein): 2 of 12 genomes (CKO_00834, Spro_1298)
- znuW (predicted zinc-related methyltransferase type 12): 2 of 12 genomes (CKO_00833, Spro_1299)
- znuY (predicted zinc-related ABC transporter, permease protein): 2 of 12 genomes (CKO_00832, Spro_1300)
- CKO_00947 (hypothetical protein): 2 of 12 genomes (CKO_00947, Spro_3158)
- yciC (Putative zinc chaperone, COG0523 family): 2 of 12 genomes (CKO_00925, Spro_2626)
- hisI2 (phosphoribosyl-AMP cyclohydrolase): 1 of 12 genomes (CKO_00923)
- omr2 (predicted zinc-related TonB-dependent outer membrane transporter): 1 of 12 genomes (PMI2619)
- omr3 (predicted zinc-related TonB-dependent outer membrane transporter): 1 of 12 genomes (PMI2618)
